Schematic diagram for molecular mechanisms of activation of ER stress
Age-Related Cataracts: Role of unfolded protein response, Ca2+ mobilization, epigenetic DNA modifications, and loss of Nrf2/Keap1 dependent cytoprotection. Palsamy Periyasamy, et al. Prog Retin Eye Res. ;60:1-19. PMC5600869, F1

Schematic diagram for molecular mechanisms of activation of ER stress. Accumulation of misfolded protein triggers the phosphorylation of PERK and IRE1 and cleavage of ATF6 to activate the UPR. This rapidly reduces the misfolded protein load through reversible translational attenuation and transcriptional induction of ER resident proteins to further assist protein folding and through induction of chaperones, ER biosynthetic machinery, and ER-associated degradation (ERAD) components. Chronic ER stress induces the apoptotic UPR which generates excessive levels of ROS, through the involvement of Ero1-Lα and-Lβ and PDI. Furthermore, the UPR releases Ca2+ from the ER to activate m-calpain and caspases. P-PERK phosphorylates eIF2α which further activates ATF4 and the CHOP-death pathway. P-PERK, PKC, PI3 kinase and MAP kinase phosphorylate Nrf2; the P-Nrf2 dissociates from Keap1 and translocates into the nucleus to bind to the antioxidant response element (ARE), and this activates the transcription of more than 200 stress/antioxidant enzymatic genes such as glutathione, glutathione reductase, thioredoxin, thioredoxin-S-transferase, and catalase (see ). These stress/antioxidant enzymes regenerate reduced glutathione, and the resultant reduced glutathione eliminates ROS so the cell can survive and recover from the stress. Chronic UPR activates the death pathway and results in senescence or death.

Automatic matches of the figure's words to Homo sapiens gene names (unchecked): ATF6, PI3, EIF2A, ATF4
